Relations of Saccharomyces cerevisiae ADH7 in KEGG, through Pathway Commons
These relations were computed from reaction records, so a cited paper may support only one of the underlying steps.

ADH7 controls consumption of D-glyceraldehyde; glycerol.
ADH7 controls production of D-glyceraldehyde; glycerol.